Organism: Rhodopseudomonas palustris (strain TIE-1)

Sub-pathway: isopentenyl diphosphate from 1-deoxy-D-xylulose 5-phosphate
Step 1 of 6: 1-deoxy-D-xylulose 5-phosphate reductoisomerase, gene dxr (Rpal_3262), UniProt B3Q7J8, EC 1.1.1.267
  1-deoxy-D-xylulose 5-phosphate + NADPH + H(+) => 2-C-methyl-D-erythritol 4-phosphate + NADP(+) [RHEA:13717]
  Cofactors: Mg(2+), Mn(2+)
  Evidence for the pathway: by sequence model
Step 2 of 6: Bifunctional enzyme IspD/IspF, gene ispDF (Rpal_2860), UniProt B3QIL5, EC 2.7.7.60, 4.6.1.12
  2-C-methyl-D-erythritol 4-phosphate + CTP + H(+) = 4-CDP-2-C-methyl-D-erythritol + diphosphate [RHEA:13429]
  4-CDP-2-C-methyl-D-erythritol 2-phosphate = 2-C-methyl-D-erythritol 2,4-cyclic diphosphate + CMP [RHEA:23864]
  Cofactors: a divalent metal cation
  Function: Bifunctional enzyme that catalyzes the formation of 4-diphosphocytidyl-2-C-methyl-D-erythritol from CTP and 2-C-methyl-D-erythritol 4-phosphate (MEP) (IspD), and catalyzes the conversion of 4-diphosphocytidyl-2-C-methyl-D-erythritol 2-phosphate (CDP-ME2P) to 2-C-methyl-D-erythritol 2,4-cyclodiphosphate (ME-CPP) with a corresponding release of cytidine 5-monophosphate (CMP) (IspF).
  Evidence for the pathway: by sequence model
Step 4 of 6: Bifunctional enzyme IspD/IspF, gene ispDF (Rpal_2860), UniProt B3QIL5, EC 2.7.7.60, 4.6.1.12
  2-C-methyl-D-erythritol 4-phosphate + CTP + H(+) = 4-CDP-2-C-methyl-D-erythritol + diphosphate [RHEA:13429]
  4-CDP-2-C-methyl-D-erythritol 2-phosphate = 2-C-methyl-D-erythritol 2,4-cyclic diphosphate + CMP [RHEA:23864]
  Cofactors: a divalent metal cation
  Function: Bifunctional enzyme that catalyzes the formation of 4-diphosphocytidyl-2-C-methyl-D-erythritol from CTP and 2-C-methyl-D-erythritol 4-phosphate (MEP) (IspD), and catalyzes the conversion of 4-diphosphocytidyl-2-C-methyl-D-erythritol 2-phosphate (CDP-ME2P) to 2-C-methyl-D-erythritol 2,4-cyclodiphosphate (ME-CPP) with a corresponding release of cytidine 5-monophosphate (CMP) (IspF).
  Evidence for the pathway: by sequence model
Step 5 of 6: 4-hydroxy-3-methylbut-2-en-1-yl diphosphate synthase (flavodoxin), gene ispG (Rpal_0520), UniProt B3QBC6, EC 1.17.7.3
  (2E)-4-hydroxy-3-methylbut-2-enyl diphosphate + oxidized [flavodoxin] + H2O + 2 H(+) = 2-C-methyl-D-erythritol 2,4-cyclic diphosphate + reduced [flavodoxin] [RHEA:43604]
  Cofactors: [4Fe-4S] cluster
  Evidence for the pathway: by sequence model

Pathway: isopentenyl diphosphate biosynthesis via DXP pathway (isoprenoid biosynthesis) in Rhodopseudomonas palustris (strain TIE-1).
